SNORD115-30 (Homo sapiens): relations recorded in Comparative Toxicogenomics Database

SNORD115-30 is affected by cadmium atom [PMID 24376830]; valproic acid [PMID 29154799].